Ist1 (MGI:MGI:1919205)
GO-CAM causal activity model. Organism: Mus musculus.

Annotated activities:
- Ist1 acts causally upstream of or within positive regulation of collateral sprouting [genetic interaction: PMID 22619377]